GlnR regulon
Staphylococcus aureus subsp. aureus N315, RegPrecise 3

Biological process: Nitrogen assimilation
Effector: Feedback-inhibited GlnA, glutamine synthetase
Regulator family: MerR
Regulator locus tag: SA1149
Regulog: GlnR - Staphylococcaceae
Regulator type: Transcription factor
Regulation mode: repressor
Size: 3 genes in 2 operons
Method: comparative genomics reconstruction; positions are relative to the first gene's start codon

Regulated operons:
- nrgA. Site: ATGTAATAAAACTTAACGC at -73 (score 4.6). Genes: nrgA (SA1848): ammonium transporter.
- glnR-glnA. Site: ATGTTAGAAAACCTGACAT at -84 (score 5.9). Genes: glnR (SA1149): HTH-type transcriptional regulator GlnR; glnA (SA1150): glutamine synthetase.
